MNXR201598: reaction in the MetaNetX namespace

Reaction: 5-phosphomethyl-dUMP in DNA + glycine = 5-N(alpha)-glycyl-dTMP in DNA + phosphate
Not balanced or not checked.
Compounds:
- 5-phosphomethyl-dUMP in DNA (MNXM1563360; rheaG:18039)
- glycine (MNXM29; chebi:57305), C2H5NO2, charge 0, SMILES [NH3+]CC(=O)[O-]
- 5-N(alpha)-glycyl-dTMP in DNA (MNXM1563361; rheaG:18040)
- phosphate (MNXM9; chebi:43474), HO4P, charge -2, SMILES [H]OP(=O)([O-])[O-]

The same reaction in each source database:
- Rhea 71547: 5-phosphomethyl-dUMP in DNA + glycine = 5-N(alpha)-glycyl-dTMP in DNA + phosphate
